Pathway: urea degradation
Organism: Arabidopsis thaliana (Mouse-ear cress)

Class: Nitrogen metabolism

Sub-pathway: CO(2) and NH(3) from urea (urease route)
Step 1 of 1: Urease, gene URE (At1g67550), UniProt Q9SR52, EC 3.5.1.5
  urea + 2 H2O + H(+) => hydrogencarbonate + 2 NH4(+) [RHEA:20557] PMID:16244137
  Cofactors: Ni(2+)
  Regulation: Requires the three urease accessory proteins URED, UREF AND UREG for its activation.
  Evidence for the pathway: curator inference
